L-proline biosynthesis in Zymomonas mobilis subsp. mobilis (strain ATCC 31821 / ZM4 / CP4)

Class: Amino-acid biosynthesis

Sub-pathway: L-glutamate 5-semialdehyde from L-glutamate
Step 1 of 2: Glutamate 5-kinase, gene proB (ZMO0206), UniProt Q5NR24, EC 2.7.2.11
  L-glutamate + ATP = L-glutamyl 5-phosphate + ADP [RHEA:14877]
  Location: Cytoplasm
  Evidence for the pathway: by sequence model
Step 2 of 2: Gamma-glutamyl phosphate reductase, gene proA (ZMO1661), UniProt Q5NLX5, EC 1.2.1.41
  L-glutamate 5-semialdehyde + phosphate + NADP(+) = L-glutamyl 5-phosphate + NADPH + H(+) [RHEA:19541]
  Location: Cytoplasm
  Evidence for the pathway: by sequence model
